DGKA (Homo sapiens): relations recorded in PhosphoSitePlus

DGKA has its phosphorylation controlled by LCK [PMID 15773894, 17700527, 18424699, 35962191]; SRC [PMID 15773894, 17700527, 18424699, 35962191].